Isoheptadecanoyllipoteichoic acid (n=24), linked, D-alanine substituted (cpd15776) in ModelSEED biochemistry

formula C193H356N24O159P24, charge -24, mass 6296.0

Formed in:
- 24 ATP + 24 D-Alanine + Isoheptadecanoyllipoteichoic acid (n=24), linked, unsubstituted <=> 24 PPi + 24 AMP + 24 H+ + Isoheptadecanoyllipoteichoic acid (n=24), linked, D-alanine substituted (rxn10319)
Consumed in:
- 0.004866 Palmitoyllipoteichoic acid (n=24), linked, unsubstituted + 0.001122 Myristoyllipoteichoic acid (n=24), linked, unsubstituted + 0.001761 Stearoyllipoteichoic acid (n=24), linked, unsubstituted + 0.003687 Isoheptadecanoyllipoteichoic acid (n=24), linked, unsubstituted + 0.008667 Anteisoheptadecanoyllipoteichoic acid (n=24), linked, unsubstituted + 0.0005365 Isotetradecanoyllipoteichoic acid (n=24), linked, unsubstituted + 0.009356 Isopentadecanoyllipoteichoic acid (n=24), linked, unsubstituted + 0.01585 Anteisopentadecanoyllipoteichoic acid (n=24), linked, unsubstituted + 0.002264 Isohexadecanoyllipoteichoic acid (n=24), linked, unsubstituted + 0.002269 Palmitoyllipoteichoic acid (n=24), linked, glucose substituted + 0.0005201 Myristoyllipoteichoic acid (n=24), linked, glucose substituted + 0.0008257 Stearoyllipoteichoic acid (n=24), linked, glucose substituted + 0.001724 Isoheptadecanoyllipoteichoic acid (n=24), linked, glucose substituted + 0.004053 Anteisoheptadecanoyllipoteichoic acid (n=24), linked, glucose substituted + 0.0002488 Isotetradecanoyllipoteichoic acid (n=24), linked, glucose substituted + 0.00435 Isopentadecanoyllipoteichoic acid (n=24), linked, glucose substituted + 0.00737 Anteisopentadecanoyllipoteichoic acid (n=24), linked, glucose substituted + 0.001056 Isohexadecanoyllipoteichoic acid (n=24), linked, glucose substituted + 0.002032 Palmitoyllipoteichoic acid (n=24), linked, N-acetyl-D-glucosamine + 0.0004655 Myristoyllipoteichoic acid (n=24), linked, N-acetyl-D-glucosamine + 0.0007401 Stearoyllipoteichoic acid (n=24), linked, N-acetyl-D-glucosamine + 0.001545 Isoheptadecanoyllipoteichoic acid (n=24), linked, N-acetyl-D-glucosamine + 0.003631 Anteisoheptadecanoyllipoteichoic acid (n=24), linked, N-acetyl-D-glucosamine + 0.0002227 Isotetradecanoyllipoteichoic acid (n=24), linked, N-acetyl-D-glucosamine + 0.003895 Isopentadecanoyllipoteichoic acid (n=24), linked, N-acetyl-D-glucosamine + 0.006599 Anteisopentadecanoyllipoteichoic acid (n=24), linked, N-acetyl-D-glucosamine + 0.0009457 Isohexadecanoyllipoteichoic acid (n=24), linked, N-acetyl-D-glucosamine + 0.006441 Palmitoyllipoteichoic acid (n=24), linked, D-alanine substituted + 0.00148 Myristoyllipoteichoic acid (n=24), linked, D-alanine substituted + 0.002339 Stearoyllipoteichoic acid (n=24), linked, D-alanine substituted + 0.004889 Isoheptadecanoyllipoteichoic acid (n=24), linked, D-alanine substituted + 0.01149 Anteisoheptadecanoyllipoteichoic acid (n=24), linked, D-alanine substituted + 0.0007078 Isotetradecanoyllipoteichoic acid (n=24), linked, D-alanine substituted + 0.01236 Isopentadecanoyllipoteichoic acid (n=24), linked, D-alanine substituted + 0.02094 Anteisopentadecanoyllipoteichoic acid (n=24), linked, D-alanine substituted + 0.002997 Isohexadecanoyllipoteichoic acid (n=24), linked, D-alanine substituted <=> Lipoteichoic acid content (rxn10200)
- 3.97e-05 Isoheptadecanoyllipoteichoic acid (n=24), linked, D-alanine substituted + 4.02e-05 Isotetradecanoyllipoteichoic acid (n=24), linked, D-alanine substituted + 4.01e-05 Isopentadecanoyllipoteichoic acid (n=24), linked, D-alanine substituted + 3.99e-05 Isohexadecanoyllipoteichoic acid (n=24), linked, D-alanine substituted <=> Isobranched, D-alanine lipoteichoic acid (rxn12481)